One subsystem of Human-GEM, a genome-scale metabolic model of Homo sapiens: 29 reactions and 1 gene.

1. fatty acid synthase ([ACP]), EC 2.3.1.85
   [ACP] + propanoyl-CoA => CoA + propanoyl-[ACP]  (cytosol)
   Genes: FASN

2. fatty acid synthase (propanoyl-[ACP]), EC 2.3.1.85
   H+ + malonyl-[ACP] + propanoyl-[ACP] => [ACP] + 3-oxopentanoyl-[ACP] + CO2  (cytosol)
   Genes: FASN

3. fatty acid synthase (3-oxopentanoyl-[ACP]), EC 2.3.1.85
   3-oxopentanoyl-[ACP] + H+ + NADPH => 3-hydroxypentanoyl-[ACP] + NADP+  (cytosol)
   Genes: FASN

4. fatty acid synthase (3-hydroxypentanoyl-[ACP]), EC 2.3.1.85
   3-hydroxypentanoyl-[ACP] => (2E)-pentenoyl-[ACP] + H2O  (cytosol)
   Genes: FASN

5. fatty acid synthase ((2E)-pentenoyl-[ACP]), EC 2.3.1.85
   (2E)-pentenoyl-[ACP] + H+ + NADPH => NADP+ + pentanoyl-[ACP]  (cytosol)
   Genes: FASN

6. fatty acid synthase (pentanoyl-[ACP]), EC 2.3.1.85
   H+ + malonyl-[ACP] + pentanoyl-[ACP] => [ACP] + 3-oxoheptanoyl-[ACP] + CO2  (cytosol)
   Genes: FASN

7. fatty acid synthase (3-oxoheptanoyl-[ACP]), EC 2.3.1.85
   3-oxoheptanoyl-[ACP] + H+ + NADPH => 3-hydroxyheptanoyl-[ACP] + NADP+  (cytosol)
   Genes: FASN

8. fatty acid synthase (3-hydroxyheptanoyl-[ACP]), EC 2.3.1.85
   3-hydroxyheptanoyl-[ACP] => (2E)-heptenoyl-[ACP] + H2O  (cytosol)
   Genes: FASN

9. fatty acid synthase ((2E)-heptenoyl-[ACP]), EC 2.3.1.85
   (2E)-heptenoyl-[ACP] + H+ + NADPH => heptanoyl-[ACP] + NADP+  (cytosol)
   Genes: FASN

10. fatty acid synthase (heptanoyl-[ACP]), EC 2.3.1.85
   H+ + heptanoyl-[ACP] + malonyl-[ACP] => [ACP] + 3-oxononanoyl-[ACP] + CO2  (cytosol)
   Genes: FASN

11. fatty acid synthase (3-oxononanoyl-[ACP]), EC 2.3.1.85
   3-oxononanoyl-[ACP] + H+ + NADPH => 3-hydroxynonanoyl-[ACP] + NADP+  (cytosol)
   Genes: FASN

12. fatty acid synthase (3-hydroxynonanoyl-[ACP]), EC 2.3.1.85
   3-hydroxynonanoyl-[ACP] => (2E)-nonenoyl-[ACP] + H2O  (cytosol)
   Genes: FASN

13. fatty acid synthase ((2E)-nonenoyl-[ACP]), EC 2.3.1.85
   (2E)-nonenoyl-[ACP] + H+ + NADPH => NADP+ + nonanoyl-[ACP]  (cytosol)
   Genes: FASN

14. fatty acid synthase (nonanoyl-[ACP]), EC 2.3.1.85
   H+ + malonyl-[ACP] + nonanoyl-[ACP] => [ACP] + 3-oxoundecanoyl-[ACP] + CO2  (cytosol)
   Genes: FASN

15. fatty acid synthase (3-oxoundecanoyl-[ACP]), EC 2.3.1.85
   3-oxoundecanoyl-[ACP] + H+ + NADPH => 3-hydroxyundecanoyl-[ACP] + NADP+  (cytosol)
   Genes: FASN

16. fatty acid synthase (3-hydroxyundecanoyl-[ACP]), EC 2.3.1.85
   3-hydroxyundecanoyl-[ACP] => (2E)-undecenoyl-[ACP] + H2O  (cytosol)
   Genes: FASN

17. fatty acid synthase ((2E)-undecenoyl-[ACP]), EC 2.3.1.85
   (2E)-undecenoyl-[ACP] + H+ + NADPH => NADP+ + undecanoyl-[ACP]  (cytosol)
   Genes: FASN

18. fatty acid synthase (undecanoyl-[ACP]), EC 2.3.1.85
   H+ + malonyl-[ACP] + undecanoyl-[ACP] => [ACP] + 3-oxotridecanoyl-[ACP] + CO2  (cytosol)
   Genes: FASN

19. fatty acid synthase (3-oxotridecanoyl-[ACP]), EC 2.3.1.85
   3-oxotridecanoyl-[ACP] + H+ + NADPH => 3-hydroxytridecanoyl-[ACP] + NADP+  (cytosol)
   Genes: FASN

20. fatty acid synthase (3-hydroxytridecanoyl-[ACP]), EC 2.3.1.85
   3-hydroxytridecanoyl-[ACP] => (2E)-tridecenoyl-[ACP] + H2O  (cytosol)
   Genes: FASN

21. fatty acid synthase ((2E)-tridecenoyl-[ACP]), EC 2.3.1.85
   (2E)-tridecenoyl-[ACP] + H+ + NADPH => NADP+ + tridecanoyl-[ACP]  (cytosol)
   Genes: FASN

22. fatty acid synthase (tridecanoyl-[ACP]), EC 2.3.1.85
   H+ + malonyl-[ACP] + tridecanoyl-[ACP] => [ACP] + 3-oxopentadecanoyl-[ACP] + CO2  (cytosol)
   Genes: FASN

23. fatty acid synthase (3-oxopentadecanoyl-[ACP]), EC 2.3.1.85
   3-oxopentadecanoyl-[ACP] + H+ + NADPH => 3-hydroxypentadecanoyl-[ACP] + NADP+  (cytosol)
   Genes: FASN

24. fatty acid synthase (3-hydroxypentadecanoyl-[ACP]), EC 2.3.1.85
   3-hydroxypentadecanoyl-[ACP] => (2E)-pentadecenoyl-[ACP] + H2O  (cytosol)
   Genes: FASN

25. fatty acid synthase ((2E)-pentadecenoyl-[ACP]), EC 2.3.1.85
   (2E)-pentadecenoyl-[ACP] + H+ + NADPH => NADP+ + pentadecanoyl-[ACP]  (cytosol)
   Genes: FASN

26. fatty acid synthase (pentadecanoyl-[ACP]), EC 2.3.1.85
   H+ + malonyl-[ACP] + pentadecanoyl-[ACP] => [ACP] + 3-oxoheptadecanoyl-[ACP] + CO2  (cytosol)
   Genes: FASN

27. fatty acid synthase (3-oxoheptadecanoyl-[ACP]), EC 2.3.1.85
   3-oxoheptadecanoyl-[ACP] + H+ + NADPH => 3-hydroxyheptadecanoyl-[ACP] + NADP+  (cytosol)
   Genes: FASN

28. fatty acid synthase (3-hydroxyheptadecanoyl-[ACP]), EC 2.3.1.85
   3-hydroxyheptadecanoyl-[ACP] => (2E)-heptadecenoyl-[ACP] + H2O  (cytosol)
   Genes: FASN

29. fatty acid synthase ((2E)-heptadecenoyl-[ACP]), EC 2.3.1.85
   (2E)-heptadecenoyl-[ACP] + H+ + NADPH => heptadecanoyl-[ACP] + NADP+  (cytosol)
   Genes: FASN

Subsystem: Fatty acid biosynthesis (odd-chain)